Organism: Bacillus subtilis 168
Source: SubtiWiki

Genes in order:
1. ybfO (BSU_02310): unknown
2. ybfP (BSU_02320): unknown
3. ybfQ (BSU_02330)

Repressed by: abrB
Sigma factor: sigW

Operon: ybfO to ybfQ operon
